Regulated entity: ACP1
Type: protein
Organism: Homo sapiens
Identifier: P24666
Protein name: Low molecular weight phosphotyrosine protein phosphatase

Curated causal relations that act on it:
1. FYN (Tyrosine-protein kinase Fyn) up-regulates the activity of ACP1 by phosphorylation at Tyr133 (LIIEDPYyGNDSDFE), Tyr132 (QLIIEDPyYGNDSDF).
  Evidence (PMID 9038134; Chlorocebus aethiops, COS cell): We identify Tyr-131 as the major phosphorylation site and Tyr-132 as a minor site and the Src family PTKs Lck and Fyn as enzymes capable of phosphorylating these sites in vivo and in vitro. Both Tyr-131 and Tyr-132 are located next to the catalytic pocket of LMPTP, and especially, Tyr-131 seems to be important for the activity of LMPTP. Phosphorylation of Tyr-131 or Tyr-132, particularly the former, caused an increase in the activity of LMPTP.
2. LCK (Tyrosine-protein kinase Lck) up-regulates the activity of ACP1 by phosphorylation at Tyr133 (LIIEDPYyGNDSDFE), Tyr132 (QLIIEDPyYGNDSDF).
  Evidence (PMID 9038134; Chlorocebus aethiops): In co-transfected COS cells, Lck and Fyn caused phosphorylation of LMPTP. Most of the phosphate was located at Tyr-131, and some was also located at Tyr-132. Site-directed mutagenesis showed that Tyr-131 is important for the catalytic activity of LMPTP, and that thiophosphorylation of Tyr-131, and to a lesser degree Tyr-132, is responsible for the activation.